Organism: Homo sapiens

Complexes listed under this subunit:
1. [this subunit] x4 [PDB; PDB:2qgx]

Subunit: UBE2Q1